Text mining of the figure suggests these Homo sapiens genes: CRP, NQO1, CYP1A2, CYP1A1

Caption: Proposed pathway for metabolic detoxication of AAI.
Paper: Systematic Overview of Aristolochic Acids: Nephrotoxicity, Carcinogenicity, and Underlying Mechanisms. Jiayin Han, et al. Front Pharmacol. 2019;10:648. PMC6580798, Figure 3
Pathway figure: Proposed pathway for metabolic detoxication of AAI
